Active pathways identified when comparing early versus late samples in the seedling germination data from Arabidopsis (visualization as in )
Transcriptional and metabolic data integration and modeling for identification of active pathways. Alexandra Jauhiainen, et al. Biostatistics. 2012 Sep;13(4):748-761. PMC3440239, F4

Active pathways identified when comparing early versus late samples in the seedling germination data from Arabidopsis (visualization as in ). The top 5 identified pathways from (a) just using the first round of estimation, and (b) using five consecutive rounds in which one pathway is picked in each round. The node sizes are scaled to reflect the total pathway size, including both genes and metabolites. The edges connecting the nodes have been scaled to represent the overlap between the pathways. Interesting biological pathways like ABC transporters and Glycerophospholipid metabolism are identified.
